Organism: Arabidopsis thaliana
Source: AraCyc PMN 17

Reactions in order:
1. aldehydo-D-ribose 5-phosphate + D-glyceraldehyde 3-phosphate + L-glutamine => H+ + pyridoxal 5'-phosphate + L-glutamate + phosphate + 3 H2O (EC 4.3.3.6)
   enzyme: pyridoxal 5'-phosphate synthase (glutamine hydrolyzing), encoded by AT5G01410, AT2G38210

Genes (5): RSR4, PDX1L4, PDX2, PDX1.2, PDX1.1

Pathway name: pyridoxal 5'-phosphate biosynthesis II

Identifier: PWY-6466
Pathway class: Vitamin B6 Biosynthesis
Linked pathways: D-glyceraldehyde 3-phosphate -> Glycolysis; D-ribose 5-phosphate -> pentose phosphate pathway (non-oxidative branch) I; L-glutamine -> L-glutamine biosynthesis I
References: PMID 15771487, 16157873, 7748903, 10687384, 16030023, 14585832, 18271580, 14764090

Summary:
Supporting evidence for this pathway in Arabidopsis thaliana col: This pathway is on the list of Ubiquitous Plant Pathways (UPP) that was generated for the COMET project, which includes pathways that are thought to be present in all or most land plants. All UPP pathways are automatically imported into databases regardless of Pathologic predictions. Summary from MetaCyc: General Background Vitamin B6 is a group term for pyridoxal (PL), pyridoxine (PN), pyridoxamine (PM) and their 5'-phosphorylated derivatives pyridoxal 5'-phosphate (PLP), pyridoxine 5'-phosphate (PNP) and pyridoxamine 5'-phosphate (PMP), which are also referred to as vitamers. Pyridoxal 5'-phosphate (PLP) is the biochemically active form, and is an essential cofactor in all living systems [PMID 7748903]. It plays an important role in amino acid and carbohydrate metabolism and has been implicated in singlet oxygen resistance [PMID 10687384]. Most bacteria, archaebacteria, fungi, and plants synthesize PLP in a single reaction, as described in pyridoxal 5'-phosphate biosynthesis II, although some bacteria, such as Escherichia coli, use a longer, more complex pathway (pyridoxal 5'-phosphate biosynthesis I) [PMID 9696782, 12896974]. Animals do not synthesize this compound, making it an essential nutrient in their diet. PLP is an essential cofactor of numerous metabolic enzymes, predominantly in amino acid metabolism. It is one of the most versatile cofactors and participates in transamination, decarboxylation, racemization, Cα-Cβ cleavage and α-β elimination reactions. In humans this vitamin has a role in numerous functions ranging from modulation of hormone function to potent antioxidant activity. About This Pathway The reaction is catalyzed by the pyridoxal 5'-phosphate synthase complex, a dimeric complex that includes two different subunits [PMID 16030023]. The glutamine hydrolase subunit (encoded by G-11883) catalyzes the hydrolysis of L-glutamine, producing L-glutamate and ammonia [PMID 14585832]. The ammonia is not released from the enzyme - instead, it is channeled to the active site of the synthase subunit (G-11882) by a 100Å tunnel. The synthase subunit (Pdx1, G-11882) condenses the ammonium with D-ribose 5-phosphate and D-glyceraldehyde 3-phosphate in a complex series of reactions and produces pyridoxal 5'-phosphate [PMID 18271580]. The purified proteins have been used in vitro in a reconstituted system [PMID 15771487], and a detailed model for the enzyme's mechanism has been suggested [PMID 17189272, 18271580, 18260082, 18516049]. The formation of pyridoxal 5'-phosphate in Saccharomyces cerevisiae also happens independent of 1-deoxy-D-xylulose 5-phosphate (DXP). The pyridoxal 5'-phosphate synthase complex consists of two subunits, i.e. pyridoxal 5'-phosphate synthase encoded by SNZ1 catalyzing the final formation of pyridoxal 5'-phosphate and a glutaminase encoded by SNO1 providing the ammonia which is the source for the ring nitrogen. It has been demonstrated that the pyridoxal 5'-phosphate synthase not only catalyzes the final formation of pyridoxal 5'-phosphate but also carries out the isomerization of glycerone phosphate to D-glyceraldehyde 3-phosphate and D-ribose 5-phosphate to D-ribulose 5-phosphate, the latter being the preferred substrates for the pyridoxal 5'-phosphate synthase. The enzyme has been crystallized and characterized with regard to structure and reaction sequence [PMID 19523954, 20919991]. The gene encoding the glutaminase, i.e. SNO1 has been demonstrated to only exhibit glutaminase activity when expressed in complex with SNZ1 [PMID 14764090]. From the 3 members in both the SNZ and SNO gene families only the pair SNZ1/SNO1 have been shown to be co-regulated and involved in vitamin B6 (pyridoxal 5'-phosphate) formation [PMID 12271461, 12649274, 9791124].
